Possible Homo sapiens genes, matched automatically to the figure's text: TNF, CASP3, FADD, ITCH, IL6, TRADD, EDN1, SELE, ICA1, MLKL

Caption: Interaction between tumor necrosis factor and tumor necrosis factor receptor 2 signaling. Up-regulated genes were extracted from the intersection of severe acute respiratory syndrome coronavirus (SARS-CoV)- and SARS-CoV-2-infected cells. These genes were examined by an Ingenuity pathway analysis for interacting networks. Downstream molecules are shown on the right side. Up-regulated genes in SARS-CoV-2-infected cells are marked with a red star, including multiple cytokines and intracellular proteins. CCL = C-C chemokine ligands, CSF = colony-stimulating factor, CXCL = C-X-C motif chemokine ligand, IκB = inhibitor of κB, IL = interleukin, NF-κB = nuclear factor-κB, PTGS2 = prostaglandin-endoperoxide synthase 2, TNFR1 = tumor necrosis factor receptor 1, TNFR2 = tumor necrosis factor receptor, TRAF1 = tumor necrosis factor receptor-associated factor 1.
Paper: Novel signaling pathways regulate SARS-CoV and SARS-CoV-2 infectious disease. Li-Chin Cheng, et al. Medicine (Baltimore). 2021 Feb 19;100(7):e24321. PMC7899890, F6
Pathway figure: Interaction between tumor necrosis factor and tumor necrosis factor receptor 2 signaling
